FCR3 regulon
Candida albicans SC5314, YEASTRACT+

Systematic name: C5_01810W_A
Product: Fcr3p
Targets: 59 genes: 0 with DNA binding evidence, 59 with expression evidence, 0 with both
Sign: positive means that the factor raises the gene's expression

Microarray analysis - WT vs TF Deletion (indirect evidence; PMID 22359502). Strain DAY185. Condition: Grown from overnight YPD cultures and inoculated into 50 ml Spider medium at OD 0.2 for 8 hours at 37°C with 220-rpm agitation. Transcription factor gene deletion. Genes negatively regulated (7):
ALS4, C1_11270W_A, C5_00040C_A, CSH1, CSR1, RBT5, SYN8

Microarray analysis - WT vs TF Deletion (indirect evidence; PMID 22359502). Strain DAY185. Condition: Grown from overnight YPD cultures and inoculated into 50 ml Spider medium at OD 0.2 for 8 hours at 37°C with 220-rpm agitation. Transcription factor gene deletion. Genes positively regulated (52):
ADH5, ALS3, ARO8, ARO9, C1_11320C_A, C3_01540W_A, C4_03130W_A, C6_02200C_A, CHT1, CPH1, CRH11, ECE1, ECM331, ERG1, ERG11, EXG2, FAV2, FDH1, FGR23, HGT6, HOG1, HWP1, HYR1, IHD1, KIP4,
PGA13, PGA18, PGA23, PGA34, PGA4, PGA46, PGA54, PHR2, PLB4.5, PLB5, RBT1, RFG1, RLM1, SAP4, SAP5, SAP6, SKO1, SOD5, SSR1, SUN41, UCF1, UGP1, UME6, UTR2, XYL2,
YHB1, ZSF1
